Capza2: innate immunity interactions
Curated in InnateDB. Organism: Mus musculus.

- Capza2 interacts with Irf8 (physical association; Capza2 dna). chromatin immunoprecipitation array, macrophage, ascites, PMID 21731497